Reaction: NADP+ + 1-Acyl-sn-glycerol 3-phosphate <-> H+ + NADPH + Acylglycerone phosphate (SABIO-RK)